Target: IQCJ-SCHIP1
Organism: Homo sapiens
Identifier: B3KU38
Protein name: IQCJ-SCHIP1 readthrough transcript protein

Regulation collected from pathway and interaction resources:
- Binding partners, no direction known: SCOC [HuRI, Lit-BM-17; PMID 20195357]

Intercellular roles and location: intracellular